A KEGG ortholog group

Functional classification
  KEGG Orthology (KO) > Brite Hierarchies > Protein families: genetic information processing > DNA repair and recombination proteins
  DNA repair and recombination proteins > Eukaryotic type > DSBR (double strand breaks repair) > NHEJ (non-homologous end-joining) > Other NHEJ factors

The ortholog described above: PWWP domain-containing DNA repair factor 3
KEGG ortholog K23386
Symbol: PWWP3, MUM1

Genes in model organisms
  Homo sapiens (human): PWWP3B, PWWP3A
  Mus musculus (house mouse): Pwwp3b, Pwwp4c, Pwwp4d, Pwwp4a, Pwwp4b, Pwwp3a
  Rattus norvegicus (rat): 134484029, 134484031, Pwwp3a, Pwwp3b, Pwwp4
  Danio rerio (zebrafish): si:dkey-127k13.1

Cross-references
  GO: 0031491

References
  Huen MS et al. Regulation of chromatin architecture by the PWWP domain-containing DNA damage-responsive factor EXPAND1/MUM1. Mol Cell 37:854-64 (2010) PMID:20347427
